EC 2.1.1.147: corydaline synthase (BRENDA)
Reaction: S-adenosyl-L-methionine + palmatine + 2 NADPH + H+ = S-adenosyl-L-homocysteine + corydaline + 2 NADP+
Class: Transferases > Transferring one-carbon groups > Methyltransferases
Synonyms: methyltransferase, protoberberine, protoberberine 13-methyltransferase, S-adenosylmethionine:protoberberine-13C-methyltransferase
KEGG pathways: Biosynthesis of secondary metabolites; Isoquinoline alkaloid biosynthesis

Protein in Corydalis cava: studied in [Rueffer 1994]
Substrates and products in Corydalis cava: S-adenosyl-L-methionine + berberine + NADPH + H+ -> S-adenosyl-L-homocysteine + corydaline + NADP+ [Rueffer 1994]; S-adenosyl-L-methionine + columbamine + NADPH + H+ -> S-adenosyl-L-homocysteine + isocorypalmine + NADP+ (27% of the activity with berberine) [Rueffer 1994]; S-adenosyl-L-methionine + coptisine + NADPH + H+ -> S-adenosyl-L-homocysteine + tetrahydrocorysamine + NADP+ (21% of the activity with berberine) [Rueffer 1994]; S-adenosyl-L-methionine + dihydroberberine + NADPH + H+ -> S-adenosyl-L-homocysteine + thalictricavine + NADP+ (93% of the activity with berberine) [Rueffer 1994]; S-adenosyl-L-methionine + jatrorrhizine + NADPH + H+ -> S-adenosyl-L-homocysteine + 7,8-dehydrothalictricavine + NADP+ (67% of the activity with berberine) [Rueffer 1994]; S-adenosyl-L-methionine + palmatine + NADPH + H+ -> S-adenosyl-L-homocysteine + corydaline + NADP+ (93% of the activity with berberine) [Rueffer 1994]
Inhibitors (-) in Corydalis cava: S-adenosyl-L-homocysteine [Rueffer 1994]
Ki in Corydalis cava: 0.0026 mM for S-adenosyl-L-homocysteine [Rueffer 1994]
KM in Corydalis cava: 0.0027 mM for S-adenosyl-L-methionine [Rueffer 1994]; 0.005 mM for Berberine [Rueffer 1994]; 0.016 mM for NADPH [Rueffer 1994]
Localisation in Corydalis cava: cytosol [Rueffer 1994]
Source tissue in Corydalis cava: bulb [Rueffer 1994]
Molecular weight in Corydalis cava: 56000 Da (gel filtration) [Rueffer 1994]
pH optimum in Corydalis cava: 8 [Rueffer 1994]
pH range in Corydalis cava: 7-9.5 (pH 7.0: about 45% of maximal activity, pH 9.5: about 30% of maximal activity) [Rueffer 1994]
Temperature optimum in Corydalis cava: 37 °C [Rueffer 1994]
Temperature range in Corydalis cava: 20-50 °C (20°C: about 35% of maximal activity, 50°C: about 75% of maximal activity) [Rueffer 1994]

References:
[Rueffer 1994] Rueffer, M.; Bauer, W.; Zenk, M.H. The formation of corydaline and related alkaloids in Corydalis cava in vivo and in vitro (1994), Can. J. Chem., 72, 170-175.